Automatic matches of the figure's words to Homo sapiens gene names (unchecked): EGFR, SRC, IRS1, CYP7A1, GSK3B

Caption: Bile acid-activated S1P2 signaling. Tauro-conjugated bile acids stimulates sphingosine-1-phosphate receptor 2 (S1P2), a Gαi protein-coupled receptor, which activates the extracellular signal-regulated kinase 1/2 (ERK1/2) and AKT pathways. S1P2 signaling activates the insulin receptor/AKT pathway through activation of Src and epidermal growth factor receptors (EGFRs) leading to activation of the insulin receptor (IR), which phosphorylates and activates insulin receptor substrate-1 (IRS-1). IRS-1 phosphorylates phosphatidylinositol 3-kinase (PI3K), which phosphorylates phosphatidylinositol 4′, 5′ bis-phosphate to phosphatidylinositol 3′, 4′, 5′-trisphosphate (PIP3). PIP3 then ohosphorylates pyruvate dehydrogenase kinase-1 (PDK-1) to phosphorylate and activate AKT (also know as PKB). Phosphorylated AKT phosphorylates and inactivates glycogen synthase kinase 3β (GSK3β) and resulting in dephosphorylation and activation of glycogen synthase (GS), a key enzyme in glycogenesis. AKT also phosphorylates and inactivates a transcription factor, FoxO1 and resulted in inhibiting phosphoenolpyruvate carboxykinase (PEPCK) and glucose-6-phosphatase (G6Pase) in gluconeogenesis. S1P2 signaling also may activate FXR/SHP pathway to inhibit peroxisome proliferator-activated receptor αγ (PPARα/γ)/PGC-1α-mediated fatty acid oxidation and steroid response element binding protein 1c (SREBP-1c)-mediated fatty acid synthesis. Therefore, SiP2 signaling may reduce serum glucose and triglycerides, and improve insulin sensitivity by stimulating glycogensis and inhibiting gluconeogenesis and lipogenesis.
Paper: Bile Acid Metabolism and Signaling. John Y. L. Chiang. Compr Physiol. ;3(3):1191-1212. PMC4422175, F7
Pathway figure: Bile acid-activated S1P2 signaling
